References for The Isoniazid-resistance (IniABC) Family (TC 9.B.282)

Ahmad, S., E. Mokaddas, and A.A. Jaber. (2004). Rapid detection of ethambutol-resistant Mycobacterium tuberculosis strains by PCR-RFLP targeting embB codons 306 and 497 and iniA codon 501 mutations. Mol. Cell Probes 18: 299-306.
Alland, D., A.J. Steyn, T. Weisbrod, K. Aldrich, and W.R. Jacobs, Jr. (2000). Characterization of the Mycobacterium tuberculosis iniBAC promoter, a promoter that responds to cell wall biosynthesis inhibition. J. Bacteriol. 182: 1802-1811.
Alland, D., I. Kramnik, T.R. Weisbrod, L. Otsubo, R. Cerny, L.P. Miller, W.R. Jacobs, Jr, and B.R. Bloom. (1998). Identification of differentially expressed mRNA in prokaryotic organisms by customized amplification libraries (DECAL): the effect of isoniazid on gene expression in Mycobacterium tuberculosis. Proc. Natl. Acad. Sci. USA 95: 13227-13232.
Colangeli, R., D. Helb, C. Vilchèze, M.H. Hazbón, C.G. Lee, H. Safi, B. Sayers, I. Sardone, M.B. Jones, R.D. Fleischmann, S.N. Peterson, W.R. Jacobs, Jr, and D. Alland. (2007). Transcriptional regulation of multi-drug tolerance and antibiotic-induced responses by the histone-like protein Lsr2 in M. tuberculosis. PLoS Pathog 3: e87.
Colangeli, R., D. Helb, S. Sridharan, J. Sun, M. Varma-Basil, M.H. Hazbón, R. Harbacheuski, N.J. Megjugorac, W.R. Jacobs, Jr, A. Holzenburg, J.C. Sacchettini, and D. Alland. (2005). The Mycobacterium tuberculosis iniA gene is essential for activity of an efflux pump that confers drug tolerance to both isoniazid and ethambutol. Mol. Microbiol. 55: 1829-1840.
Ramaswamy, S.V., A.G. Amin, S. Göksel, C.E. Stager, S.J. Dou, H. El Sahly, S.L. Moghazeh, B.N. Kreiswirth, and J.M. Musser. (2000). Molecular genetic analysis of nucleotide polymorphisms associated with ethambutol resistance in human isolates of Mycobacterium tuberculosis. Antimicrob. Agents Chemother. 44: 326-336.
Zhang, M., J. Yue, Y.P. Yang, H.M. Zhang, J.Q. Lei, R.L. Jin, X.L. Zhang, and H.H. Wang. (2005). Detection of mutations associated with isoniazid resistance in Mycobacterium tuberculosis isolates from China. J Clin Microbiol 43: 5477-5482.